Organism: Bordetella pertussis (strain Tohama I / ATCC BAA-589 / NCTC 13251)

Member: Bifunctional protein GlmU, gene glmU (BP3730), UniProt Q7VT27, EC 2.7.7.23, 2.3.1.157
  alpha-D-glucosamine 1-phosphate + acetyl-CoA = N-acetyl-alpha-D-glucosamine 1-phosphate + CoA + H(+) [RHEA:13725]
  N-acetyl-alpha-D-glucosamine 1-phosphate + UTP + H(+) = UDP-N-acetyl-alpha-D-glucosamine + diphosphate [RHEA:13509]
  Cofactors: Mg(2+)
  Location: Cytoplasm
  Function: Catalyzes the last two sequential reactions in the de novo biosynthetic pathway for UDP-N-acetylglucosamine (UDP-GlcNAc). The C-terminal domain catalyzes the transfer of acetyl group from acetyl coenzyme A to glucosamine-1-phosphate (GlcN-1-P) to produce N-acetylglucosamine-1-phosphate (GlcNAc-1-P), which is converted into UDP-GlcNAc by the transfer of uridine 5-monophosphate (from uridine 5-triphosphate), a reaction catalyzed by the N-terminal domain.
  Evidence for the pathway: by sequence model
Member: Lipid-A-disaccharide synthase, gene lpxB (BP1432), UniProt Q7VYB7, EC 2.4.1.182
  a lipid X + a UDP-2-N,3-O-bis[(3R)-3-hydroxyacyl]-alpha-D-glucosamine = a lipid A disaccharide + UDP + H(+) [RHEA:67828]
  Function: Condensation of UDP-2,3-diacylglucosamine and 2,3-diacylglucosamine-1-phosphate to form lipid A disaccharide, a precursor of lipid A, a phosphorylated glycolipid that anchors the lipopolysaccharide to the outer membrane of the cell.
  Evidence for the pathway: by sequence model
Member: UDP-3-O-acylglucosamine N-acyltransferase, gene lpxD (BP1429), UniProt Q7VYC0, EC 2.3.1.191
  a UDP-3-O-[(3R)-3-hydroxyacyl]-alpha-D-glucosamine + a (3R)-hydroxyacyl-[ACP] = a UDP-2-N,3-O-bis[(3R)-3-hydroxyacyl]-alpha-D-glucosamine + holo-[ACP] + H(+) [RHEA:53836]
  Function: Catalyzes the N-acylation of UDP-3-O-acylglucosamine using 3-hydroxyacyl-ACP as the acyl donor. Is involved in the biosynthesis of lipid A, a phosphorylated glycolipid that anchors the lipopolysaccharide to the outer membrane of the cell.
  Evidence for the pathway: by sequence model

Pathway: LPS lipid A biosynthesis (bacterial outer membrane biogenesis) in Bordetella pertussis (strain Tohama I / ATCC BAA-589 / NCTC 13251).
